MNXR193981: reaction in the MetaNetX namespace

Reaction: aldehydo-D-mannose (MNXM1105806) [side 1] = aldehydo-D-mannose (MNXM1105806) [side 2]
Mass and charge balanced. Transport between compartments.
Compounds:
- aldehydo-D-mannose (MNXM1105806; chebi:37675), C6H12O6, charge 0, SMILES O=C[C@@H](O)[C@@H](O)[C@H](O)[C@H](O)CO

The same reaction in each source database:
- MetaCyc RXN3O-9899: D-mannose [outside] => D-mannose [inside]
